Organism: Nocardia farcinica (strain IFM 10152)

Sub-pathway: UMP from uracil
Step 1 of 1: Uracil phosphoribosyltransferase, gene upp (NFA_9590), UniProt Q5Z187, EC 2.4.2.9
  UMP + diphosphate = 5-phospho-alpha-D-ribose 1-diphosphate + uracil [RHEA:13017]
  Cofactors: Mg(2+)
  Regulation: Allosterically activated by GTP.
  Function: Catalyzes the conversion of uracil and 5-phospho-alpha-D-ribose 1-diphosphate (PRPP) to UMP and diphosphate.
  Evidence for the pathway: by sequence model

Pathway: UMP biosynthesis via salvage pathway (pyrimidine metabolism) in Nocardia farcinica (strain IFM 10152).
